Regulon: PsrA regulon
Organism: Vibrio vulnificus CMCP6
Source: RegPrecise 3
Regulator type: Transcription factor
Regulation mode: repressor
Size: 10 genes in 6 operons
Method: comparative genomics reconstruction; positions are relative to the first gene's start codon
Biological process: Fatty acid degradation
Effector: Oleate
Regulator family: TetR
Regulator locus tag: VV1_2832
Regulog: PsrA - Vibrionales

Regulated operons:
- fadH. Site: ATGTAAACGCATGTTTGATT at -77 (score 5.4). Genes: fadH (VV1_3132): 2,4-dienoyl-CoA reductase [NADPH] (EC 1.3.1.34).
- fadB-fadA. Site: TGTTAAACACTTGTTTAAAA at -169 (score 5.5). Genes: fadB (VV1_0981): Enoyl-CoA hydratase (EC 4.2.1.17) / Delta(3)-cis-delta(2)-trans-enoyl-CoA isomerase (EC 5.3.3.8) / 3-hydroxyacyl-CoA dehydrogenase (EC 1.1.1.35) / 3-hydroxybutyryl-CoA epimerase (EC 5.1.2.3); fadA (VV1_0982): 3-ketoacyl-CoA thiolase (EC 2.3.1.16) @ Acetyl-CoA acetyltransferase (EC 2.3.1.9).
- fadI-fadJ. Site: ATTTAAACGCATGTTTGATA at -78 (score 5.7). Genes: fadI (VV1_1975): 3-ketoacyl-CoA thiolase (EC 2.3.1.16) @ Acetyl-CoA acetyltransferase (EC 2.3.1.9); fadJ (VV1_1976): Enoyl-CoA hydratase (EC 4.2.1.17) / Delta(3)-cis-delta(2)-trans-enoyl-CoA isomerase (EC 5.3.3.8) / 3-hydroxyacyl-CoA dehydrogenase (EC 1.1.1.35) / 3-hydroxybutyryl-CoA epimerase (EC 5.1.2.3).
- psrA-fadE-fadE. Site: TTTCAAACAGTTGTTTGATA at -32 (score 5.5). Genes: psrA (VV1_2832): Predicted transcriptional regulator for fatty acid degradation PsrA, TetR family; fadE (VV1_2831): Acyl-CoA dehydrogenase, short-chain specific (EC 1.3.99.2); fadE (VV1_2830): Acyl-CoA dehydrogenase, short-chain specific (EC 1.3.99.2).
- mdh. Site: AATCAAGCACTTGTTTGAAA at -270 (score 5.2). Genes: mdh (VV1_0450): Malate synthase (EC 2.3.3.9).
- fadD. Site: ATTTAAACAAGTGTTTGAGA at -127 (score 5.6). Genes: fadD (VV1_0136): Long-chain-fatty-acid--CoA ligase (EC 6.2.1.3).
